RHEA:78487: CMP-5'-(3-amino-3-carboxypropyl)phosphonate + H(+) = CMP-5'-(3-aminopropyl)phosphonate + CO2

Participants:
- CMP-5'-(3-amino-3-carboxypropyl)phosphonate [CMP-5'-(3-amino-3-carboxypropyl)phosphonate(2−)]: CHEBI:229214; formula C13H20N4O12P2, charge -2; SMILES Nc1ccn([C@@H]2O[C@H](COP(=O)([O-])OP(=O)([O-])CCC([NH3+])C(=O)[O-])[C@@H](O)[C@H]2O)c(=O)n1
- H(+) [hydron]: CHEBI:15378; formula H, charge 1; SMILES [H+]
- CMP-5'-(3-aminopropyl)phosphonate [CMP-5'-(3-aminopropyl)phosphonate zwitterion]: CHEBI:229206; formula C12H21N4O10P2, charge -1; SMILES Nc1ccn([C@@H]2O[C@H](COP(=O)([O-])OP(=O)([O-])CCC[NH3+])[C@@H](O)[C@H]2O)c(=O)n1
- CO2 [carbon dioxide]: CHEBI:16526; formula CO2, charge 0; SMILES O=C=O
Reaction SMILES (left to right): NC1=NC(=O)N([C@@H]2O[C@H](COP(=O)([O-])OP(=O)([O-])CCC([NH3+])C(=O)[O-])[C@@H](O)[C@H]2O)C=C1.[H+]>>NC1=NC(=O)N([C@@H]2O[C@H](COP(=O)([O-])OP(=O)([O-])CCC[NH3+])[C@@H](O)[C@H]2O)C=C1.O=C=O
Status: approved, chemically balanced.

Enzymes curated in Swiss-Prot (1 proteins, 1 organisms):
- Streptomyces rubellomurinus (strain ATCC 31215): frbH, CMP-5'-(3-aminopropyl)phosphonate synthase (Q0ZQ41; physiological direction left-to-right; experimental; PMID:20142041)

Literature: PMID:20142041
